Candidate Homo sapiens genes, from OCR of the figure and alias matching: STAT3, SOCS3, AGRP, POMC

Caption: Leptin metabolism pathway. IRS: insulin receptor substrate; JAK: Janus kinase; KATP: ATP-sensitive potassium channel; FOXO1: Forkhead box protein O1; PI3K: phosphatidylinositide 3-kinase; PTB1B: protein tyrosine phosphatase 1B; SHP2: Src homology phosphatase 2; SOCS3: suppressor of cytokine signaling 3; STAT3: signal-transducer activator transcription 3; TRP: transient receptor potential.
Paper: Clinical Trials Required to Assess Potential Benefits and Side Effects of Treatment of Patients With Anorexia Nervosa With Recombinant Human Leptin. Johannes Hebebrand, et al. Front Psychol. 2019;10:769. PMC6533856, F1
Pathway figure: Leptin metabolism pathway
